Bcr (MGI:MGI:88141)
GO-CAM causal activity model. Organism: Mus musculus.

Annotated activities:
- Bcr has GTPase activator activity [genetic interaction: PMID 19703997]
- Bcr has GTPase activator activity; input Rac2 [direct assay: PMID 17116687]
- Bcr has GTPase activator activity; input Rac3 [direct assay: PMID 17116687]
- Bcr acts causally upstream of or within actin cytoskeleton organization (occurs in peritoneal macrophage) [genetic interaction: PMID 17116687]
- Bcr acts causally upstream of or within intracellular protein transmembrane transport [mutant phenotype: PMID 7889565]
- Bcr acts causally upstream of or within brain development [genetic interaction: PMID 11684658]
- Bcr acts causally upstream of or within negative regulation of cell migration [genetic interaction: PMID 17116687]
- Bcr acts causally upstream of or within inner ear morphogenesis [genetic interaction: PMID 11921339]
- Bcr acts causally upstream of or within negative regulation of respiratory burst [mutant phenotype: PMID 7889565]
- Bcr acts causally upstream of or within negative regulation of reactive oxygen species metabolic process [mutant phenotype: PMID 7889565]
- Bcr acts causally upstream of or within neuromuscular process controlling balance [genetic interaction: PMID 11921339]
- Bcr acts causally upstream of or within renal system process [mutant phenotype: PMID 7889565]
- Bcr acts causally upstream of or within negative regulation of inflammatory response [mutant phenotype: PMID 19703997]
- Bcr acts causally upstream of or within homeostasis of number of cells [mutant phenotype: PMID 7889565]
- Bcr acts causally upstream of or within definitive hemopoiesis [mutant phenotype: PMID 7889565]
- Bcr acts causally upstream of or within negative regulation of neutrophil degranulation [genetic interaction: PMID 19703997]
- Bcr acts causally upstream of or within positive regulation of phagocytosis [genetic interaction: PMID 17116687]
- Bcr acts causally upstream of or within cellular response to lipopolysaccharide [mutant phenotype: PMID 7889565]
- Bcr acts causally upstream of or within regulation of cell cycle [direct assay: PMID 11809706]
- Bcr acts causally upstream of or within actin cytoskeleton organization (occurs in macrophage; occurs in bone marrow) [genetic interaction: PMID 17116687]
- Bcr acts causally upstream of or within response to lipopolysaccharide [mutant phenotype: PMID 19703997]
- Bcr has protein binding; input Ccpg1 [physical interaction: PMID 17000758]
Other statements:
- Bcr (located in cytosol (part of bone marrow; part of macrophage)) [direct assay: PMID 17116687]
- Bcr (located in plasma membrane (part of macrophage; part of bone marrow)) [direct assay: PMID 17116687]
- Bcr (part of protein-containing complex) [sequence orthology: PMID 23382219]